BioModels MODEL9087474843: Hayer2005_AMPAR_CaMKII_weak_coupling (part 2 of 7)

Publication: PMID 16110334

7. CaM_slash_CaM_minus_TR2_minus_bind_minus_Ca_minus_PSD: CaM_slash_CaM_minus_PSD [geometry_sbo_1_sbc_] + 2 Ca_minus_PSD [geometry_sbo_1_sbc_] <=> CaM_minus_TR2_minus_Ca2_minus_PSD [geometry_sbo_1_sbc_]
   rate = kf * CaM_slash_CaM_minus_PSD * Ca_minus_PSD^2 - kb * CaM_minus_TR2_minus_Ca2_minus_PSD
   with kf = 7.2e-16 litre^3 10^-6 mole^-2 second^-1, kb = 7.2e-16 litre second^-1
   Lets use the fast rate consts here. Since the rates are so different, I am not sure whether the order is relevant. These correspond to the TR2C fragment. We use the Martin et al rates here, plus the Drabicowski binding consts. All are scaled by 3X to cell temp. kf = 2e-10 kb = 72 Stemmer & Klee: K1=.9, K2=1.1. Assume 1.0uM for both. kb/kf=3.6e11. If kb=72, kf = 2e-10 (Exactly the same !)....
8. CaM_slash_CaM_minus_TR2_minus_Ca2_minus_bind_minus_Ca_minus_PSD: CaM_minus_TR2_minus_Ca2_minus_PSD [geometry_sbo_1_sbc_] + Ca_minus_PSD [geometry_sbo_1_sbc_] <=> CaM_minus_Ca3_minus_PSD [geometry_sbo_1_sbc_]
   rate = kf * CaM_minus_TR2_minus_Ca2_minus_PSD * Ca_minus_PSD - kb * CaM_minus_Ca3_minus_PSD
   with kf = 3.6e-17 litre^2 10^-6 mole^-1 second^-1, kb = 1e-16 litre second^-1
   K3 = 21.5, K4 = 2.8. Assuming that the K4 step happens first, we get kb/kf = 2.8 uM = 1.68e6 so kf =6e-6 assuming kb = 10
9. CaM_slash_CaM_minus_Ca3_minus_bind_minus_Ca_minus_PSD: CaM_minus_Ca3_minus_PSD [geometry_sbo_1_sbc_] + Ca_minus_PSD [geometry_sbo_1_sbc_] <=> CaM_minus_Ca4_minus_PSD [geometry_sbo_1_sbc_]
   rate = kf * CaM_minus_Ca3_minus_PSD * Ca_minus_PSD - kb * CaM_minus_Ca4_minus_PSD
   with kf = 4.65012e-18 litre^2 10^-6 mole^-1 second^-1, kb = 1e-16 litre second^-1
   Use K3 = 21.5 uM here from Stemmer and Klee table 3. kb/kf =21.5 * 6e5 so kf = 7.75e-7, kb = 10
10. CaM_slash_neurogranin_minus_bind_minus_CaM_PSD: CaM_slash_neurogranin_PSD [geometry_sbo_1_sbc_] + CaM_slash_CaM_minus_PSD [geometry_sbo_1_sbc_] <=> CaM_slash_neurogranin_minus_CaM_PSD [geometry_sbo_1_sbc_]
   rate = kf * CaM_slash_neurogranin_PSD * CaM_slash_CaM_minus_PSD - kb * CaM_slash_neurogranin_minus_CaM_PSD
   with kf = 3e-18 litre^2 10^-6 mole^-1 second^-1, kb = 1e-17 litre second^-1
   Surprisingly, no direct info on rates from neurogranin at this time. These rates are based on GAP-43 binding studies. As GAP-43 and neurogranin share near identity in the CaM/PKC binding regions, and also similarity in phosph and dephosph rates, I am borrowing GAP-43 kinetic info. See Alexander et al JBC 262:13 6108-6113 1987
11. CaM_slash_dephosph_minus_neurogranin_PSD: CaM_slash_neurogranin_star__PSD [geometry_sbo_1_sbc_] <=> CaM_slash_neurogranin_PSD [geometry_sbo_1_sbc_]
   rate = kf * CaM_slash_neurogranin_star__PSD - kb * CaM_slash_neurogranin_PSD
   with kf = 5e-20 litre second^-1, kb = 0 litre second^-1
   This is put in to keep the basal levels of neurogranin* experimentally reasonable. From various papers, specially Ramakers et al JBC 270:23 1995 13892-13898, it looks like the basal level of phosph is between 20 and 40%. I est around 25 % The kf of 0.005 gives around this level at basal PKC activity levels of 0.1 uM active PKC.
12. PP1_slash_Inact_minus_PP1: PP1_slash_I1_star_ [geometry] + PP1_minus_active [geometry] <=> PP1_slash_PP1_minus_I1_star_ [geometry]
   rate = kf * PP1_slash_I1_star_ * PP1_minus_active - kb * PP1_slash_PP1_minus_I1_star_
   with kf = 4.49983e-14 litre^2 10^-6 mole^-1 second^-1, kb = 9e-18 litre second^-1
   K inhib = 1nM from Cohen Ann Rev Bioch 1989, 4 nM from Foukes et al Assume 2 nM. kf /kb = 8.333e-4
13. PP1_slash_dissoc_minus_PP1_minus_I1: PP1_slash_PP1_minus_I1 [geometry] <=> PP1_minus_active [geometry] + PP1_slash_I1 [geometry]
   rate = kf * PP1_slash_PP1_minus_I1 - kb * PP1_minus_active * PP1_slash_I1
   with kf = 9e-17 litre second^-1, kb = 0 litre^2 10^-6 mole^-1 second^-1
   Let us assume that the equil in this case is very far over to the right. This is probably safe.
14. PP2B_slash_Ca_minus_bind_minus_CaNAB_minus_Ca2: 2 Ca [geometry] + PP2B_slash_CaNAB_minus_Ca2 [geometry] <=> PP2B_slash_CaNAB_minus_Ca4 [geometry]
   rate = kf * Ca^2 * PP2B_slash_CaNAB_minus_Ca2 - kb * PP2B_slash_CaNAB_minus_Ca4
   with kf = 3.24008e-16 litre^3 10^-6 mole^-2 second^-1, kb = 9e-17 litre second^-1
   This process is probably much more complicated and involves CaM. However, as I can\'t find detailed info I am bundling this into a single step. Based on Steemer and Klee pg 6863, the Kact is 0.5 uM. kf/kb = 1/(0.5 * 6e5)^2 = 1.11e-11
15. PP2B_slash_Ca_minus_bind_minus_CaNAB: PP2B_slash_CaNAB [geometry] + 2 Ca [geometry] <=> PP2B_slash_CaNAB_minus_Ca2 [geometry]
   rate = kf * PP2B_slash_CaNAB * Ca^2 - kb * PP2B_slash_CaNAB_minus_Ca2
   with kf = 9.0072e-13 litre^3 10^-6 mole^-2 second^-1, kb = 9e-17 litre second^-1
   going on the experience with CaM, we put the fast (high affinity) sites first. We only know (Stemmer and Klee) that the affinity is < 70 nM. Assuming 10 nM at first, we get kf = 2.78e-8, kb = 1. Try 20 nM. kf = 7e-9, kb = 1
16. PP2B_slash_CaMCa4_minus_bind_minus_CaNAB: CaM_minus_Ca4 [geometry] + PP2B_slash_CaNAB_minus_Ca4 [geometry] <=> PP2B_slash_CaM_Ca_n_minus_CaNAB [geometry]
   rate = kf * CaM_minus_Ca4 * PP2B_slash_CaNAB_minus_Ca4 - kb * PP2B_slash_CaM_Ca_n_minus_CaNAB
   with kf = 5.39995e-14 litre^2 10^-6 mole^-1 second^-1, kb = 9e-17 litre second^-1
17. PKA_slash_cAMP_minus_bind_minus_site_minus_B1: PKA_slash_R2C2 [geometry] + cAMP [geometry] <=> PKA_slash_R2C2_minus_cAMP [geometry]
   rate = kf * PKA_slash_R2C2 * cAMP - kb * PKA_slash_R2C2_minus_cAMP
   with kf = 4.86e-15 litre^2 10^-6 mole^-1 second^-1, kb = 2.97e-15 litre second^-1
   Hasler et al FASEB J 6:2734-2741 1992 say Kd =1e-7M for type II, 5.6e-8 M for type I. Take mean which comes to 2e-13 #/cell Smith et al PNAS USA 78:3 1591-1595 1981 have better data. First kf/kb=2.1e7/M = 3.5e-5 (#/cell). Ogreid and Doskeland Febs Lett 129:2 287-292 1981 have figs suggesting time course of complete assoc is < 1 min.
18. PKA_slash_cAMP_minus_bind_minus_site_minus_B2: PKA_slash_R2C2_minus_cAMP [geometry] + cAMP [geometry] <=> PKA_slash_R2C2_minus_cAMP2 [geometry]
   rate = kf * PKA_slash_R2C2_minus_cAMP * cAMP - kb * PKA_slash_R2C2_minus_cAMP2
   with kf = 4.86e-15 litre^2 10^-6 mole^-1 second^-1, kb = 2.97e-15 litre second^-1
   For now let us set this to the same Km (1e-7M) as site B. This gives kf/kb = .7e-7M * 1e6 / (6e5^2) : 1/(6e5^2) = 2e-13:2.77e-12 Smith et al have better values. They say that this is cooperative, so the consts are now kf/kb =8.3e-4
19. PKA_slash_cAMP_minus_bind_minus_site_minus_A1: PKA_slash_R2C2_minus_cAMP2 [geometry] + cAMP [geometry] <=> PKA_slash_R2C2_minus_cAMP3 [geometry]
   rate = kf * PKA_slash_R2C2_minus_cAMP2 * cAMP - kb * PKA_slash_R2C2_minus_cAMP3
   with kf = 6.75005e-15 litre^2 10^-6 mole^-1 second^-1, kb = 9.9e-15 litre second^-1
20. PKA_slash_cAMP_minus_bind_minus_site_minus_A2: cAMP [geometry] + PKA_slash_R2C2_minus_cAMP3 [geometry] <=> PKA_slash_R2C2_minus_cAMP4 [geometry]
   rate = kf * cAMP * PKA_slash_R2C2_minus_cAMP3 - kb * PKA_slash_R2C2_minus_cAMP4
   with kf = 6.75005e-15 litre^2 10^-6 mole^-1 second^-1, kb = 2.925e-15 litre second^-1
21. PKA_slash_Release_minus_C1: PKA_slash_R2C2_minus_cAMP4 [geometry] <=> PKA_slash_PKA_minus_active [geometry] + PKA_slash_R2C_minus_cAMP4 [geometry]
   rate = kf * PKA_slash_R2C2_minus_cAMP4 - kb * PKA_slash_PKA_minus_active * PKA_slash_R2C_minus_cAMP4
   with kf = 5.4e-15 litre second^-1, kb = 1.61998e-15 litre^2 10^-6 mole^-1 second^-1
   This has to be fast, as the activation of PKA by cAMP is also fast. kf was 10
22. PKA_slash_Release_minus_C2: PKA_slash_R2C_minus_cAMP4 [geometry] <=> PKA_slash_PKA_minus_active [geometry] + PKA_slash_R2_minus_cAMP4 [geometry]
   rate = kf * PKA_slash_R2C_minus_cAMP4 - kb * PKA_slash_PKA_minus_active * PKA_slash_R2_minus_cAMP4
   with kf = 5.4e-15 litre second^-1, kb = 1.61998e-15 litre^2 10^-6 mole^-1 second^-1
23. PKA_slash_inhib_minus_PKA: PKA_slash_PKA_minus_active [geometry] + PKA_slash_PKA_minus_inhibitor [geometry] <=> PKA_slash_inhibited_minus_PKA [geometry]
   rate = kf * PKA_slash_PKA_minus_active * PKA_slash_PKA_minus_inhibitor - kb * PKA_slash_inhibited_minus_PKA
   with kf = 5.39995e-15 litre^2 10^-6 mole^-1 second^-1, kb = 9e-17 litre second^-1
   This has to be set to zero for matching the expts in vitro. In vivo we need to consider the inhibition though. kf = 1e-5 kb = 1
24. AC_slash_CaM_minus_bind_minus_AC1: CaM_minus_Ca4 [geometry] + AC_slash_AC1 [geometry] <=> AC_slash_AC1_minus_CaM [geometry]
   rate = kf * CaM_minus_Ca4 * AC_slash_AC1 - kb * AC_slash_AC1_minus_CaM
   with kf = 4.49997e-15 litre^2 10^-6 mole^-1 second^-1, kb = 9e-17 litre second^-1
   Half-max at 20 nM CaM (Tang et al JBC 266:13 8595-8603 1991 kb/kf = 20 nM = 12000 #/cell so kf = kb/12000 = kb * 8.333e-5
25. AC_slash_dephosph_minus_AC2: AC_slash_AC2_star_ [geometry] <=> AC_slash_AC2 [geometry]
   rate = kf * AC_slash_AC2_star_ - kb * AC_slash_AC2
   with kf = 9e-18 litre second^-1, kb = 0 litre second^-1
   Random rate.
26. AC_slash_dephosph_minus_PDE: AC_slash_cAMP_minus_PDE_star_ [geometry] <=> AC_slash_cAMP_minus_PDE [geometry]
   rate = kf * AC_slash_cAMP_minus_PDE_star_ - kb * AC_slash_cAMP_minus_PDE
   with kf = 9e-19 litre second^-1, kb = 0 litre second^-1
   The rates for this are poorly constrained. In adipocytes (probably a different PDE) the dephosphorylation is complete within 15 min, but there are no intermediate time points so it could be much faster. Identity of phosphatase etc is still unknown.
27. AC_slash_CaM_bind_PDE1: AC_slash_PDE1 [geometry] + CaM_minus_Ca4 [geometry] <=> AC_slash_CaM_dot_PDE1 [geometry]
   rate = kf * AC_slash_PDE1 * CaM_minus_Ca4 - kb * AC_slash_CaM_dot_PDE1
   with kf = 6.47984e-14 litre^2 10^-6 mole^-1 second^-1, kb = 4.5e-16 litre second^-1
   For olf epi PDE1, affinity is 7 nM. Assume same for brain. Reaction should be pretty fast. Assume kb = 5/sec. Then kf = 5 / (0.007 * 6e5) = 1.2e-3
28. AC_slash_cAMP_diffusion: cAMP [geometry] <=> AC_slash_cAMP_in_dend [geometry_sbo_2_sbc_]
   rate = kf * cAMP - kb * AC_slash_cAMP_in_dend
   with kf = 2.7e-14 litre second^-1, kb = 2.7e-14 litre second^-1
   Represents diffusion, from a volume of 9e-20 to 5e-18. Assuming neck dimensions of 0.1 x 0.1 microns, this works out to a diffusion const of about 270 um^2/sec, which is pretty conservative. It is what cAMP does in frog cilia.
29. equilib: CaM_minus_Ca4_minus_PSD [geometry_sbo_1_sbc_] <=> CaM_minus_Ca4 [geometry]
   rate = kf * CaM_minus_Ca4_minus_PSD - kb * CaM_minus_Ca4
   with kf = 5.4e-15 litre second^-1, kb = 5.4e-15 litre second^-1
   Diffusional equilibrium between PSD- and cytosolic compartment. According to D. Bary in Cell Movements 2nd ed 2001 D for proteins is 5e-7 cm^2/s giving 10 ms for a translocation of 1 um.
30. PP1_PSD_slash_dissoc_minus_PP1_minus_I1: PP1_PSD_slash_PP1_minus_I1 [geometry_sbo_1_sbc_] <=> PP1_PSD_slash_I1 [geometry_sbo_1_sbc_] + PP1_PSD_slash_PP1_minus_active_PSD [geometry_sbo_1_sbc_]
   rate = kf * PP1_PSD_slash_PP1_minus_I1 - kb * PP1_PSD_slash_I1 * PP1_PSD_slash_PP1_minus_active_PSD
   with kf = 1e-17 litre second^-1, kb = 0 litre^2 10^-6 mole^-1 second^-1
   Let us assume that the equil in this case is very far over to the right. This is probably safe.
31. Inact_minus_PP1: PP1_PSD_slash_I1_star_ [geometry_sbo_1_sbc_] + PP1_PSD_slash_PP1_minus_active_PSD [geometry_sbo_1_sbc_] <=> PP1_PSD_slash_PP1_minus_I1_star_ [geometry_sbo_1_sbc_]
   rate = kf * PP1_PSD_slash_I1_star_ * PP1_PSD_slash_PP1_minus_active_PSD - kb * PP1_PSD_slash_PP1_minus_I1_star_
   with kf = 4.9998e-15 litre^2 10^-6 mole^-1 second^-1, kb = 1e-18 litre second^-1
   K inhib = 1nM from Cohen Ann Rev Bioch 1989, 4 nM from Foukes et al Assume 2 nM. kf /kb = 8.333e-4
32. CaM_minus_Ca3_minus_bind_minus_Ca: CaM_minus_Ca3 [geometry] + Ca [geometry] <=> CaM_minus_Ca4 [geometry]
   rate = kf * CaM_minus_Ca3 * Ca - kb * CaM_minus_Ca4
   with kf = 4.18499e-17 litre^2 10^-6 mole^-1 second^-1, kb = 9e-16 litre second^-1
   Use K3 = 21.5 uM here from Stemmer and Klee table 3. kb/kf =21.5 * 6e5 so kf = 7.75e-7, kb = 10
33. endo_const: AMPAR_slash_GluR23_M [geometry_sbo_1_sbc_] <=> AMPAR_slash_GluR23_I [geometry]
   rate = kf * AMPAR_slash_GluR23_M - kb * AMPAR_slash_GluR23_I
   with kf = 3.5e-21 litre second^-1, kb = 1.26e-19 litre second^-1
34. AMPAR_slash_recycle_star__star_: AMPAR_memb_slash_A831_star__B831_star_ [geometry_sbo_1_sbc_] <=> AMPAR_slash_A831_star__B831_star_ [geometry] + Anchor [geometry_sbo_1_sbc_]
   rate = kf * AMPAR_memb_slash_A831_star__B831_star_ - kb * AMPAR_slash_A831_star__B831_star_ * Anchor
   with kf = 8e-21 litre second^-1, kb = 0 litre^2 10^-6 mole^-1 second^-1
35. AMPAR_slash_recycle__star_: AMPAR_memb_slash_A_B831_star_ [geometry_sbo_1_sbc_] <=> AMPAR_slash_A_B831_star_ [geometry] + Anchor [geometry_sbo_1_sbc_]
   rate = kf * AMPAR_memb_slash_A_B831_star_ - kb * AMPAR_slash_A_B831_star_ * Anchor
   with kf = 8e-21 litre second^-1, kb = 0 litre^2 10^-6 mole^-1 second^-1
36. AMPAR_slash_recycle_star__: AMPAR_memb_slash_A831_star__B [geometry_sbo_1_sbc_] <=> AMPAR_slash_A831_star__B [geometry] + Anchor [geometry_sbo_1_sbc_]
   rate = kf * AMPAR_memb_slash_A831_star__B - kb * AMPAR_slash_A831_star__B * Anchor
   with kf = 8e-21 litre second^-1, kb = 0 litre^2 10^-6 mole^-1 second^-1
37. AMPAR_slash_recycle__: AMPAR_memb_slash_A_B [geometry_sbo_1_sbc_] <=> AMPAR_slash_A_B [geometry] + Anchor [geometry_sbo_1_sbc_]
   rate = kf * AMPAR_memb_slash_A_B - kb * AMPAR_slash_A_B * Anchor
   with kf = 8e-21 litre second^-1, kb = 0 litre^2 10^-6 mole^-1 second^-1
38. AMPAR_slash_degrade_star__star_: AMPAR_slash_A835_star_845_star__B835_star_845_star_ [geometry] <=> AMPAR_slash_AMPAR_deg [geometry]
   rate = kf * AMPAR_slash_A835_star_845_star__B835_star_845_star_ - kb * AMPAR_slash_AMPAR_deg
   with kf = 3.24e-21 litre second^-1, kb = 0 litre second^-1
39. AMPAR_slash_degrade__star_: AMPAR_slash_A845_star__B831_star_845_star_ [geometry] <=> AMPAR_slash_AMPAR_deg [geometry]
   rate = kf * AMPAR_slash_A845_star__B831_star_845_star_ - kb * AMPAR_slash_AMPAR_deg
   with kf = 3.24e-21 litre second^-1, kb = 0 litre second^-1
40. AMPAR_slash_degrade_star__: AMPAR_slash_A831_star_845_star__B845_star_ [geometry] <=> AMPAR_slash_AMPAR_deg [geometry]
   rate = kf * AMPAR_slash_A831_star_845_star__B845_star_ - kb * AMPAR_slash_AMPAR_deg
   with kf = 3.24e-21 litre second^-1, kb = 0 litre second^-1
41. AMPAR_slash_degrade__: AMPAR_slash_A845_star__B845_star_ [geometry] <=> AMPAR_slash_AMPAR_deg [geometry]
   rate = kf * AMPAR_slash_A845_star__B845_star_ - kb * AMPAR_slash_AMPAR_deg
   with kf = 3.24e-21 litre second^-1, kb = 0 litre second^-1
42. AMPAR_slash_exo_reg_star__star_: AMPAR_slash_A835_star_845_star__B835_star_845_star_ [geometry] + Anchor [geometry_sbo_1_sbc_] <=> AMPAR_memb_slash_A835_star_845_star__B835_star_845_star_ [geometry_sbo_1_sbc_]
   rate = kf * AMPAR_slash_A835_star_845_star__B835_star_845_star_ * Anchor - kb * AMPAR_memb_slash_A835_star_845_star__B835_star_845_star_
   with kf = 1.08e-19 litre^2 10^-6 mole^-1 second^-1, kb = 8e-20 litre second^-1
43. AMPAR_slash_exo_reg__star_: AMPAR_slash_A845_star__B831_star_845_star_ [geometry] + Anchor [geometry_sbo_1_sbc_] <=> AMPAR_memb_slash_A845_star__B831_star_845_star_ [geometry_sbo_1_sbc_]
   rate = kf * AMPAR_slash_A845_star__B831_star_845_star_ * Anchor - kb * AMPAR_memb_slash_A845_star__B831_star_845_star_
   with kf = 1.08e-19 litre^2 10^-6 mole^-1 second^-1, kb = 8e-20 litre second^-1
44. AMPAR_slash_exo_reg_star__: AMPAR_slash_A831_star_845_star__B845_star_ [geometry] + Anchor [geometry_sbo_1_sbc_] <=> AMPAR_memb_slash_A831_star_845_star__B845_star_ [geometry_sbo_1_sbc_]
   rate = kf * AMPAR_slash_A831_star_845_star__B845_star_ * Anchor - kb * AMPAR_memb_slash_A831_star_845_star__B845_star_
   with kf = 1.08e-19 litre^2 10^-6 mole^-1 second^-1, kb = 8e-20 litre second^-1
45. AMPAR_slash_exo_reg__: AMPAR_slash_A845_star__B845_star_ [geometry] + Anchor [geometry_sbo_1_sbc_] <=> AMPAR_memb_slash_A845_star__B845_star_ [geometry_sbo_1_sbc_]
   rate = kf * AMPAR_slash_A845_star__B845_star_ * Anchor - kb * AMPAR_memb_slash_A845_star__B845_star_
   with kf = 1.08e-19 litre^2 10^-6 mole^-1 second^-1, kb = 8e-20 litre second^-1
   Exo rates are scaled from earlier model versions to account for binding of anchor. We have about 200 molecules of anchor in the whole model. Here we select rates to give us a max of about 150 molecules of GluR at the synapse.
46. PKC_minus_stoch_minus_input: PKC_minus_control [geometry] <=> PKC_minus_active [geometry]
   rate = kf * PKC_minus_control - kb * PKC_minus_active
   with kf = 2.25e-16 litre second^-1, kb = 2.25e-16 litre second^-1
47. Ca_stoch_cyt: Ca_control_cyt [geometry] <=> Ca [geometry]
   rate = kf * Ca_control_cyt - kb * Ca
   with kf = 9e-15 litre second^-1, kb = 9e-15 litre second^-1
48. Ca_stoch_PSD: Ca_control_PSD [geometry_sbo_1_sbc_] <=> Ca_minus_PSD [geometry_sbo_1_sbc_]
   rate = kf * Ca_control_PSD - kb * Ca_minus_PSD
   with kf = 1e-15 litre second^-1, kb = 1e-15 litre second^-1
49. turnover: AMPAR_bulk [geometry_sbo_2_sbc_] <=> AMPAR_slash_A_B [geometry]
   rate = kf * AMPAR_bulk - kb * AMPAR_slash_A_B
   with kf = 9e-17 litre second^-1, kb = 9e-17 litre second^-1
   Represents both synthesis and degradation of the receptor. The rate is set to be rather fast for now. The forward rate also includes scaling terms because the AMPAR_bulk is in the dendritic volume of 5e-18. This means that we need to lower Kf to account for the difference in volumes. Effectively Kf is 1/sec, but the scaled version becomes 9e-20/5e-18 = 0.018
50. CaMKII_PSD_slash_Stoch_Basal_CaMKII_PSD: CaMKII_PSD_slash_basal_CaMKII_PSD_control [geometry_sbo_1_sbc_] <=> CaMKII_PSD_slash_basal_CaMKII_PSD [geometry_sbo_1_sbc_]
   rate = kf * CaMKII_PSD_slash_basal_CaMKII_PSD_control - kb * CaMKII_PSD_slash_basal_CaMKII_PSD
   with kf = 1e-17 litre second^-1, kb = 1e-17 litre second^-1
   This reaction comes into play when stochastic calculations are used. If we do not have a stochastic step here then the levels of basal_CaMKII_PSD are just a fixed number, which is probably not a good representation of stochasticity. Having a reaction for the basal activity ensures that the basal activity too exhibits some fluctuations.
51. CaMKII_PSD_slash_CaMKII_minus_diss_minus_CaM: CaMKII_PSD_slash_CaMKII_minus_CaM_minus_PSD [geometry_sbo_1_sbc_] <=> CaM_minus_Ca4_minus_PSD [geometry_sbo_1_sbc_] + CaMKII_PSD_slash_CaMKII_minus_PSD [geometry_sbo_1_sbc_]
   rate = kf * CaMKII_PSD_slash_CaMKII_minus_CaM_minus_PSD - kb * CaM_minus_Ca4_minus_PSD * CaMKII_PSD_slash_CaMKII_minus_PSD
   with kf = 5e-17 litre second^-1, kb = 0 litre^2 10^-6 mole^-1 second^-1
52. CaMKII_PSD_slash_CaMKII_minus_bind_minus_CaM_minus_PSD: CaMKII_PSD_slash_CaMKII_minus_PSD [geometry_sbo_1_sbc_] + CaM_minus_Ca4_minus_PSD [geometry_sbo_1_sbc_] <=> CaMKII_PSD_slash_CaMKII_minus_CaM_minus_PSD [geometry_sbo_1_sbc_]
   rate = kf * CaMKII_PSD_slash_CaMKII_minus_PSD * CaM_minus_Ca4_minus_PSD - kb * CaMKII_PSD_slash_CaMKII_minus_CaM_minus_PSD
   with kf = 4.99998e-16 litre^2 10^-6 mole^-1 second^-1, kb = 0 litre second^-1
53. CaMKII_PSD_slash_CaMKII_minus_thr286_minus_bind_minus_CaM_minus_PSD: CaMKII_PSD_slash_CaMKII_minus_thr286_minus_PSD [geometry_sbo_1_sbc_] + CaM_minus_Ca4_minus_PSD [geometry_sbo_1_sbc_] <=> CaMKII_PSD_slash_CaMKII_minus_thr286_minus_CaM_minus_PSD [geometry_sbo_1_sbc_]
   rate = kf * CaMKII_PSD_slash_CaMKII_minus_thr286_minus_PSD * CaM_minus_Ca4_minus_PSD - kb * CaMKII_PSD_slash_CaMKII_minus_thr286_minus_CaM_minus_PSD
   with kf = 1.00002e-14 litre^2 10^-6 mole^-1 second^-1, kb = 1e-18 litre second^-1
   Same values as for the main compartment Can the main compartment pool of Ca/CaM be used?
54. CaMKII_PSD_slash_back_2: CaMKII_PSD_slash_CaMKII_minus_thr305_minus_PSD [geometry_sbo_1_sbc_] <=> CaMKII_slash_CaMK_minus_thr305 [geometry] + CaMKII_PSD_slash_NMDAR [geometry_sbo_1_sbc_]
   rate = kf * CaMKII_PSD_slash_CaMKII_minus_thr305_minus_PSD - kb * CaMKII_slash_CaMK_minus_thr305 * CaMKII_PSD_slash_NMDAR
   with kf = 3e-18 litre second^-1, kb = 5.4e-21 litre^2 10^-6 mole^-1 second^-1
   Same as for back_1
55. CaMKII_PSD_slash_back_1: CaMKII_PSD_slash_CaMKII_minus_PSD [geometry_sbo_1_sbc_] <=> CaMKII_slash_CaMKII [geometry] + CaMKII_PSD_slash_NMDAR [geometry_sbo_1_sbc_]
   rate = kf * CaMKII_PSD_slash_CaMKII_minus_PSD - kb * CaMKII_slash_CaMKII * CaMKII_PSD_slash_NMDAR
   with kf = 3e-18 litre second^-1, kb = 5.4e-21 litre^2 10^-6 mole^-1 second^-1
   Rates set by the translocation experiments of Shen and Meyer, Science 1999. Note that this reaction also incorporates a translocation between compartments of different volumes.
56. CaMKII_PSD_slash_transloc_1: CaMKII_slash_CaMKII_minus_CaM [geometry] + CaMKII_PSD_slash_NMDAR [geometry_sbo_1_sbc_] <=> CaMKII_PSD_slash_CaMKII_minus_CaM_minus_PSD [geometry_sbo_1_sbc_]
   rate = kf * CaMKII_slash_CaMKII_minus_CaM * CaMKII_PSD_slash_NMDAR - kb * CaMKII_PSD_slash_CaMKII_minus_CaM_minus_PSD
   with kf = 1.08e-20 litre^2 10^-6 mole^-1 second^-1, kb = 0 litre second^-1
   Rates to match curve in fig2 from Shen and Meyer, Science 284:162-166(1999), calculated for 6:1 alpha:beta CaMKII heterodimers Note that this reaction also incorporates a translocation between compartments of different volumes.
57. CaMKII_PSD_slash_transloc_2: CaMKII_slash_CaMKII_minus_thr286_star__minus_CaM [geometry] + CaMKII_PSD_slash_NMDAR [geometry_sbo_1_sbc_] <=> CaMKII_PSD_slash_CaMKII_minus_thr286_minus_CaM_minus_PSD [geometry_sbo_1_sbc_]
   rate = kf * CaMKII_slash_CaMKII_minus_thr286_star__minus_CaM * CaMKII_PSD_slash_NMDAR - kb * CaMKII_PSD_slash_CaMKII_minus_thr286_minus_CaM_minus_PSD
   with kf = 1.08e-20 litre^2 10^-6 mole^-1 second^-1, kb = 0 litre second^-1
   Same as for transloc_1
58. PP1_minus_active_slash_Deph_minus_thr286_1: CaMKII_slash_CaMKII_minus_thr286_star__minus_CaM [geometry] + PP1_minus_active [geometry] <=> PP1_minus_active_slash_Deph_minus_thr286_slash_Deph_minus_thr286_cplx [geometry]
   rate = k1 * CaMKII_slash_CaMKII_minus_thr286_star__minus_CaM * PP1_minus_active - k2 * PP1_minus_active_slash_Deph_minus_thr286_slash_Deph_minus_thr286_cplx
   with k1 = 2.20629e-16 litre^2 10^-6 mole^-1 second^-1, k2 = 9e-16 litre second^-1
59. PP1_minus_active_slash_Deph_minus_thr286_2: PP1_minus_active_slash_Deph_minus_thr286_slash_Deph_minus_thr286_cplx [geometry] => CaMKII_slash_CaMKII_minus_CaM [geometry] + PP1_minus_active [geometry]
   rate = k3 * PP1_minus_active_slash_Deph_minus_thr286_slash_Deph_minus_thr286_cplx
   with k3 = 2.25e-16 litre second^-1
60. PP1_minus_active_slash_Deph_minus_thr286b_1: CaMKII_slash_CaMKII_minus_thr286 [geometry] + PP1_minus_active [geometry] <=> PP1_minus_active_slash_Deph_minus_thr286b_slash_Deph_minus_thr286b_cplx [geometry]
   rate = k1 * CaMKII_slash_CaMKII_minus_thr286 * PP1_minus_active - k2 * PP1_minus_active_slash_Deph_minus_thr286b_slash_Deph_minus_thr286b_cplx
   with k1 = 2.20629e-16 litre^2 10^-6 mole^-1 second^-1, k2 = 9e-16 litre second^-1
61. PP1_minus_active_slash_Deph_minus_thr286b_2: PP1_minus_active_slash_Deph_minus_thr286b_slash_Deph_minus_thr286b_cplx [geometry] => CaMKII_slash_CaMKII [geometry] + PP1_minus_active [geometry]
   rate = k3 * PP1_minus_active_slash_Deph_minus_thr286b_slash_Deph_minus_thr286b_cplx
   with k3 = 2.25e-16 litre second^-1
62. PP1_minus_active_slash_Deph_minus_thr305_1: CaMKII_slash_CaMKII_star__star__star_ [geometry] + PP1_minus_active [geometry] <=> PP1_minus_active_slash_Deph_minus_thr305_slash_Deph_minus_thr305_cplx [geometry]
   rate = k1 * CaMKII_slash_CaMKII_star__star__star_ * PP1_minus_active - k2 * PP1_minus_active_slash_Deph_minus_thr305_slash_Deph_minus_thr305_cplx
   with k1 = 2.20629e-16 litre^2 10^-6 mole^-1 second^-1, k2 = 9e-16 litre second^-1
63. PP1_minus_active_slash_Deph_minus_thr305_2: PP1_minus_active_slash_Deph_minus_thr305_slash_Deph_minus_thr305_cplx [geometry] => CaMKII_slash_CaMKII_minus_thr286 [geometry] + PP1_minus_active [geometry]
   rate = k3 * PP1_minus_active_slash_Deph_minus_thr305_slash_Deph_minus_thr305_cplx
   with k3 = 2.25e-16 litre second^-1
64. PP1_minus_active_slash_Deph_minus_thr286c_1: CaMKII_slash_CaMKII_star__star__star_ [geometry] + PP1_minus_active [geometry] <=> PP1_minus_active_slash_Deph_minus_thr286c_slash_Deph_minus_thr286c_cplx [geometry]
   rate = k1 * CaMKII_slash_CaMKII_star__star__star_ * PP1_minus_active - k2 * PP1_minus_active_slash_Deph_minus_thr286c_slash_Deph_minus_thr286c_cplx
   with k1 = 2.20629e-16 litre^2 10^-6 mole^-1 second^-1, k2 = 9e-16 litre second^-1
65. PP1_minus_active_slash_Deph_minus_thr286c_2: PP1_minus_active_slash_Deph_minus_thr286c_slash_Deph_minus_thr286c_cplx [geometry] => CaMKII_slash_CaMK_minus_thr305 [geometry] + PP1_minus_active [geometry]
   rate = k3 * PP1_minus_active_slash_Deph_minus_thr286c_slash_Deph_minus_thr286c_cplx
   with k3 = 2.25e-16 litre second^-1
66. PP1_minus_active_slash_Deph_minus_thr305a_1: CaMKII_slash_CaMK_minus_thr305 [geometry] + PP1_minus_active [geometry] <=> PP1_minus_active_slash_Deph_minus_thr305a_slash_Deph_minus_thr305a_cplx [geometry]
   rate = k1 * CaMKII_slash_CaMK_minus_thr305 * PP1_minus_active - k2 * PP1_minus_active_slash_Deph_minus_thr305a_slash_Deph_minus_thr305a_cplx
   with k1 = 2.20629e-16 litre^2 10^-6 mole^-1 second^-1, k2 = 9e-16 litre second^-1
67. PP1_minus_active_slash_Deph_minus_thr305a_2: PP1_minus_active_slash_Deph_minus_thr305a_slash_Deph_minus_thr305a_cplx [geometry] => CaMKII_slash_CaMKII [geometry] + PP1_minus_active [geometry]
   rate = k3 * PP1_minus_active_slash_Deph_minus_thr305a_slash_Deph_minus_thr305a_cplx
   with k3 = 2.25e-16 litre second^-1
68. CaMKII_slash_tot_CaM_CaMKII_slash_CaM_act_305_1: CaMKII_slash_CaMKII_minus_thr286 [geometry] + CaMKII_slash_tot_CaM_CaMKII [geometry] <=> CaMKII_slash_tot_CaM_CaMKII_slash_CaM_act_305_slash_CaM_act_305_cplx [geometry]
   rate = k1 * CaMKII_slash_CaMKII_minus_thr286 * CaMKII_slash_tot_CaM_CaMKII - k2 * CaMKII_slash_tot_CaM_CaMKII_slash_CaM_act_305_slash_CaM_act_305_cplx
   with k1 = 1.18944e-17 litre^2 10^-6 mole^-1 second^-1, k2 = 2.16e-15 litre second^-1
   Rates from autocamtide phosphorylation, from Hanson and Schulman JBC 267:24 17216-17224 1992. Jan 1 1998: Speed up 12x to match fig 5.
69. CaMKII_slash_tot_CaM_CaMKII_slash_CaM_act_305_2: CaMKII_slash_tot_CaM_CaMKII_slash_CaM_act_305_slash_CaM_act_305_cplx [geometry] => CaMKII_slash_CaMKII_star__star__star_ [geometry] + CaMKII_slash_tot_CaM_CaMKII [geometry]
   rate = k3 * CaMKII_slash_tot_CaM_CaMKII_slash_CaM_act_305_slash_CaM_act_305_cplx
   with k3 = 5.4e-16 litre second^-1
70. CaMKII_slash_tot_CaM_CaMKII_slash_CaM_act_286_1: CaMKII_slash_CaMKII_minus_CaM [geometry] + CaMKII_slash_tot_CaM_CaMKII [geometry] <=> CaMKII_slash_tot_CaM_CaMKII_slash_CaM_act_286_slash_CaM_act_286_cplx [geometry]
   rate = k1 * CaMKII_slash_CaMKII_minus_CaM * CaMKII_slash_tot_CaM_CaMKII - k2 * CaMKII_slash_tot_CaM_CaMKII_slash_CaM_act_286_slash_CaM_act_286_cplx
   with k1 = 9.91197e-19 litre^2 10^-6 mole^-1 second^-1, k2 = 1.8e-16 litre second^-1
71. CaMKII_slash_tot_CaM_CaMKII_slash_CaM_act_286_2: CaMKII_slash_tot_CaM_CaMKII_slash_CaM_act_286_slash_CaM_act_286_cplx [geometry] => CaMKII_slash_CaMKII_minus_thr286_star__minus_CaM [geometry] + CaMKII_slash_tot_CaM_CaMKII [geometry]
   rate = k3 * CaMKII_slash_tot_CaM_CaMKII_slash_CaM_act_286_slash_CaM_act_286_cplx
   with k3 = 4.5e-17 litre second^-1
72. CaMKII_slash_tot_autonomous_CaMKII_slash_auton_305_1: CaMKII_slash_CaMKII_minus_thr286 [geometry] + CaMKII_slash_tot_autonomous_CaMKII [geometry] <=> CaMKII_slash_tot_autonomous_CaMKII_slash_auton_305_slash_auton_305_cplx [geometry]
   rate = k1 * CaMKII_slash_CaMKII_minus_thr286 * CaMKII_slash_tot_autonomous_CaMKII - k2 * CaMKII_slash_tot_autonomous_CaMKII_slash_auton_305_slash_auton_305_cplx
   with k1 = 7.71428e-18 litre^2 10^-6 mole^-1 second^-1, k2 = 2.16e-15 litre second^-1
   See Hanson and Schulman again, for afterburst rates of phosph.
73. CaMKII_slash_tot_autonomous_CaMKII_slash_auton_305_2: CaMKII_slash_tot_autonomous_CaMKII_slash_auton_305_slash_auton_305_cplx [geometry] => CaMKII_slash_CaMKII_star__star__star_ [geometry] + CaMKII_slash_tot_autonomous_CaMKII [geometry]
   rate = k3 * CaMKII_slash_tot_autonomous_CaMKII_slash_auton_305_slash_auton_305_cplx
   with k3 = 5.4e-16 litre second^-1
74. CaMKII_slash_tot_autonomous_CaMKII_slash_auton_286_1: CaMKII_slash_CaMKII_minus_CaM [geometry] + CaMKII_slash_tot_autonomous_CaMKII [geometry] <=> CaMKII_slash_tot_autonomous_CaMKII_slash_auton_286_slash_auton_286_cplx [geometry]
   rate = k1 * CaMKII_slash_CaMKII_minus_CaM * CaMKII_slash_tot_autonomous_CaMKII - k2 * CaMKII_slash_tot_autonomous_CaMKII_slash_auton_286_slash_auton_286_cplx
   with k1 = 6.42881e-19 litre^2 10^-6 mole^-1 second^-1, k2 = 1.8e-16 litre second^-1
75. CaMKII_slash_tot_autonomous_CaMKII_slash_auton_286_2: CaMKII_slash_tot_autonomous_CaMKII_slash_auton_286_slash_auton_286_cplx [geometry] => CaMKII_slash_CaMKII_minus_thr286_star__minus_CaM [geometry] + CaMKII_slash_tot_autonomous_CaMKII [geometry]
   rate = k3 * CaMKII_slash_tot_autonomous_CaMKII_slash_auton_286_slash_auton_286_cplx
   with k3 = 4.5e-17 litre second^-1
76. PP2A_slash_PP2A_minus_dephosph_minus_I1_1: PP1_slash_I1_star_ [geometry] + PP2A [geometry] <=> PP2A_slash_PP2A_minus_dephosph_minus_I1_slash_PP2A_minus_dephosph_minus_I1_cplx [geometry]
   rate = k1 * PP1_slash_I1_star_ * PP2A - k2 * PP2A_slash_PP2A_minus_dephosph_minus_I1_slash_PP2A_minus_dephosph_minus_I1_cplx
   with k1 = 5.81256e-17 litre^2 10^-6 mole^-1 second^-1, k2 = 7.50006e-16 litre second^-1
   PP2A does most of the dephosph of I1 at basal Ca levels. See the review by Cohen in Ann Rev Biochem 1989. For now, lets halve Km. k1 was 3.3e-6, now 6.6e-6